Organism: Methylococcus capsulatus (strain ATCC 33009 / NCIMB 11132 / Bath)

Member: Acyl carrier protein, gene acpP (MCA2000), UniProt Q606L6
  Location: Cytoplasm
  Function: Carrier of the growing fatty acid chain in fatty acid biosynthesis.
  Evidence for the pathway: by sequence model
Member: 3-hydroxydecanoyl-[acyl-carrier-protein] dehydratase, gene fabA (MCA2878), UniProt Q603C9, EC 4.2.1.59, 5.3.3.14
  a (3R)-hydroxyacyl-[ACP] = a (2E)-enoyl-[ACP] + H2O [RHEA:13097]
  (3R)-hydroxydecanoyl-[ACP] = (2E)-decenoyl-[ACP] + H2O [RHEA:41860]
  (2E)-decenoyl-[ACP] = (3Z)-decenoyl-[ACP] [RHEA:23568]
  Location: Cytoplasm
  Function: Necessary for the introduction of cis unsaturation into fatty acids. Catalyzes the dehydration of (3R)-3-hydroxydecanoyl-ACP to E-(2)-decenoyl-ACP and then its isomerization to Z-(3)-decenoyl-ACP. Can catalyze the dehydratase reaction for beta-hydroxyacyl-ACPs with saturated chain lengths up to 16:0, being most active on intermediate chain length.
  Evidence for the pathway: by sequence model
Member: Beta-ketoacyl-[acyl-carrier-protein] synthase III, gene fabH (MCA2003), UniProt Q606L3, EC 2.3.1.180
  malonyl-[ACP] + acetyl-CoA + H(+) = 3-oxobutanoyl-[ACP] + CO2 + CoA [RHEA:12080]
  Location: Cytoplasm
  Evidence for the pathway: by sequence model

Pathway: fatty acid biosynthesis (lipid metabolism) in Methylococcus capsulatus (strain ATCC 33009 / NCIMB 11132 / Bath).
